Reaction: ATP + Alanyl-poly(glycerolphosphate) + alpha-Aminobutyrate <-> ADP + Phosphate + 2-Aminobutanoyl-alanyl-poly(glycerolphosphate) (SABIO-RK)

Lactobacillus casei: D-alanine---alanyl-poly(glycerolphosphate) ligase (EC 6.3.2.16). Source: D-Alanine: membrane acceptor ligase from Lactobacillus casei (PMID 4399593).
  ATP + Alanyl-poly(glycerolphosphate) + alpha-Aminobutyrate => ADP + 2-Aminobutanoyl-alanyl-poly(glycerolphosphate) + Phosphate; activated by Mg2+; rate law Michaelis-Menten; pH 6.5, 37 °C; concentration(Alanyl-poly(glycerolphosphate)) 1.2 to 2 mg/ml, concentration(unknown compound) 1.2 to 2 mg/ml, Km(alpha-Aminobutyrate) 0.0017 M, concentration(alpha-Aminobutyrate) 0 to 0.004 M, concentration(ATP) 0.005 M, concentration(Mg2+) 0.025 M